Pathway: sucrose metabolism
Organism: Phaseolus vulgaris (Kidney bean) (French bean)

Class: Glycan biosynthesis

Member: Acid beta-fructofuranosidase, UniProt O24509, EC 3.2.1.26
  Hydrolysis of terminal non-reducing beta-D-fructofuranoside residues in beta-D-fructofuranosides.
  Location: Membrane; Single-pass type II membrane protein. Vacuole lumen
  Evidence for the pathway: curator inference
